Candidate Homo sapiens genes, from OCR of the figure and alias matching: GATA2, NRF1, TRAF6, RHO, GFAP

Caption: Synthetic lethal pathway: multiple pathways. a Concept of connected multiple pathways. Some pathways form a network and perform their functions to maintain cell survival. Whereas the presence of abnormal (mutation, overexpression, or inhibited) genes in every pathway leads to cell death. However, cells could still survive with abnormal genes in several but not all pathways. b Example: Survival of KRAS oncogene-driven NSCLC depends on the GATA2 transcriptional network. In KRAS-mutated NSCLC, three GATA2 downstream pathways (proteasome pathway, Rho-signaling cascade, and NF-κB signaling pathway) and related cross-talk are essential for the viability of tumors. Combined utilization of Bortezomib (inhibit proteasome and NF-κB) and Fasudil (inhibit Rho-signaling cascade) leads the tumors to death, whereas a single drug could not kill the tumors. Star shape of genes represents a mutation; syringe represents inhibitors; solid black arrows indicate directions of regulation; and dashed lines indicate cross-talk among pathways
Paper: Development of synthetic lethality in cancer: molecular and cellular classification. Shijie Li, et al. Signal Transduct Target Ther. 2020;5:241. PMC7573576, F4
Pathway figure: Synthetic lethal pathway: multiple pathways
